Etv6: innate immunity interactions
Curated in InnateDB. Organism: Mus musculus.

- Complex of 3 interactors (physical association; Il12b dna). chromatin immunoprecipitation assays, macrophage, liver, PMID 19299558
- Epha4 interacts with Etv6 (physical association; Epha4 dna). chromatin immunoprecipitation assays, macrophage, PMID 19299558
- Etv6 interacts with Ccl12 (physical association; Ccl12 dna). chromatin immunoprecipitation assays, macrophage, PMID 19299558
- Etv6 interacts with Ccl2 (physical association; Ccl2 dna). chromatin immunoprecipitation assays, macrophage, liver, PMID 19299558
- Etv6 interacts with Ccl7 (physical association; Ccl7 dna). chromatin immunoprecipitation assays, macrophage, PMID 19299558
- Etv6 interacts with Il1a (physical association; Il1a dna). chromatin immunoprecipitation assays, macrophage, PMID 19299558
- Etv6 interacts with Irf8 (physical association). mass spectrometry studies of complexes, PMID 17579016
- Il10 interacts with Etv6 (physical association; Il10 dna). chromatin immunoprecipitation assays, macrophage, PMID 19299558
- Il12b interacts with Etv6 (physical association; Il12b dna). chromatin immunoprecipitation assays, macrophage, liver, PMID 19299558
- Il9 interacts with Etv6 (physical association; Il9 dna). chromatin immunoprecipitation assays, macrophage, PMID 19299558
- Lcn2 interacts with Etv6 (physical association; Lcn2 dna). chromatin immunoprecipitation assays, macrophage, PMID 19299558
- Ldb1 interacts with Etv6 (physical association; Etv6 dna). chromatin immunoprecipitation assay, bone marrow, PMID 21186366
- Ptx3 interacts with Etv6 (physical association; Ptx3 dna). chromatin immunoprecipitation assays, macrophage, PMID 19299558
- Stat4 interacts with Etv6 (transcriptional regulation; Etv6 dna). chromatin immunoprecipitation array, CD4-positive helper T cell, PMID 19710469